Glycerol degradation via glycerol kinase pathway in Schizosaccharomyces pombe (strain 972 / ATCC 24843) (Fission yeast)

Class: Polyol metabolism

Sub-pathway: glycerone phosphate from sn-glycerol 3-phosphate (anaerobic route)
Step 1 of 1: Glycerol-3-phosphate dehydrogenase, mitochondrial, gene gut2, UniProt O14400, EC 1.1.5.3
  a quinone + sn-glycerol 3-phosphate = dihydroxyacetone phosphate + a quinol [RHEA:18977]
  Cofactors: FAD
  Location: Mitochondrion
